N-Acetyl-alpha-neuraminyl-(2->3)-beta-D-galactosyl-(1->3)-N-acetyl-beta-D-galactosaminyl-R
KEGG compound C15939

## Properties
  Formula: C25H41N2O19R

## Reactions
  CMP-N-acetylneuraminate + beta-D-Galactosyl-(1->3)-N-acetyl-beta-D-galactosaminyl-R <=> CMP + N-Acetyl-alpha-neuraminyl-(2->3)-beta-D-galactosyl-(1->3)-N-acetyl-beta-D-galactosaminyl-R (R11715, EC 2.4.3.2)

## Comment
  Generic compound in reaction hierarchy

## Cross-references
  PubChem: 497619654
